syt7b (ZFIN:ZDB-GENE-090601-6)
Organism: Danio rerio
Type: Gene Ontology causal activity model

Annotated activities:
- syt7b acts causally upstream of or within asynchronous neurotransmitter secretion [mutant phenotype: PMID 20643933]